# (1R,4S)-Iso-dihydrocarvone <=> (1S,4S)-Dihydrocarvone
KEGG reaction R06381

Equation:
(1R,4S)-Iso-dihydrocarvone <=> (1S,4S)-Dihydrocarvone

Compounds:
(1R,4S)-Iso-dihydrocarvone (C11412, C10H16O)
(1S,4S)-Dihydrocarvone (C11415, C10H16O)

Substrate-product pairs:
(1R,4S)-Iso-dihydrocarvone / (1S,4S)-Dihydrocarvone (RC01502)

Pathways:
Limonene degradation (map00903)

Comment:
unclear reaction

References:
van der Werf MJ and Boot AM. Metabolism of carveol and dihydrocarveol in Rhodococcus erythropolis DCL14. Microbiology 146 ( Pt 5):1129-41 (2000) PMID:10832640
